Signaling by NOTCH (SBML model, repository jeszyman/biotools) (part 1 of 6)

The Notch Signaling Pathway (NSP) is a highly conserved pathway for cell-cell communication. NSP is involved in the regulation of cellular differentiation, proliferation, and specification. For example, it is utilised by continually renewing adult tissues such as blood, skin, and gut epithelium not only to maintain stem cells in a proliferative, pluripotent, and undifferentiated state but also to direct the cellular progeny to adopt different developmental cell fates. Analogously, it is used during embryonic development to create fine-grained patterns of differentiated cells, notably during neurogenesis where the NSP controls patches such as that of the vertebrate inner ear where individual hair cells are surrounded by supporting cells.This process is known as lateral inhibition: a molecular mechanism whereby individual cells within a field are stochastically selected to adopt particular cell fates and the NSP inhibits their direct neighbours from doing the same. The NSP has been adopted by several other biological systems for binary cell fate choice. In addition, the NSP is also used during vertebrate segmentation to divide the growing embryo into regular blocks called somites which eventually form the vertebrae. The core of this process relies on regular pulses of Notch signaling generated from a molecular oscillator in the presomatic mesoderm.The Notch receptor is synthesized in the rough endoplasmic reticulum as a single polypeptide precursor. Newly synthesized Notch receptor is proteolytically cleaved in the trans-golgi network, creating a heterodimeric mature receptor comprising of non-covalently associated extracellular and transmembrane subunits. This assembly travels to the cell surface ready to interact with specific ligands. Following ligand activation and further proteolytic cleavage, an intracellular domain is released and translocates to the nucleus where it regulates gene expression.

Compartments: plasma membrane ; cytosol ; nucleoplasm ; Golgi membrane ; Golgi lumen ; endoplasmic reticulum membrane ; endoplasmic reticulum-Golgi intermediate compartment membrane ; endoplasmic reticulum lumen ; extracellular region ; nuclear envelope 

Species
- NOTCH1:NUMB:ITCH [plasma membrane] [plasma membrane]: symbol species_1604458. Derived from a Reactome Complex. Here is Reactomes nested structure for this complex: (P46531, Q96J02, P49757). Reactome uses a nested structure for complexes, which cannot be fully represented in SBML Level 3 Version 1 core
- Ub [cytosol] [cytosol]: symbol species_113595. Derived from a Reactome DefinedSet. This is a list of alternative entities, any of which can perform the given function
- Ub-NOTCH1:NUMB:ITCH [plasma membrane] [plasma membrane]: symbol species_1911544. Derived from a Reactome Complex. Here is Reactomes nested structure for this complex: (P46531, P0CG48, P0CG47, P62987, P62979, Q96J02, P49757). Reactome uses a nested structure for complexes, which cannot be fully represented in SBML Level 3 Version 1 core
- NOTCH1 [plasma membrane] [plasma membrane]: symbol species_157027. Derived from a Reactome Complex. Here is Reactomes nested structure for this complex: (P46531). Reactome uses a nested structure for complexes, which cannot be fully represented in SBML Level 3 Version 1 core
- ITCH [cytosol] [cytosol]: symbol species_975995. Derived from a Reactome EntityWithAccessionedSequence. This is a protein
- NUMB [plasma membrane] [plasma membrane]: symbol species_443595. Derived from a Reactome EntityWithAccessionedSequence. This is a protein
- DLK1 [plasma membrane] [plasma membrane]: symbol species_1604447. Derived from a Reactome EntityWithAccessionedSequence. This is a protein
- NOTCH1:DLK1 [plasma membrane] [plasma membrane]: symbol species_1911561. Derived from a Reactome Complex. Here is Reactomes nested structure for this complex: (P46531, P80370). Reactome uses a nested structure for complexes, which cannot be fully represented in SBML Level 3 Version 1 core
- DLL1 [plasma membrane] [plasma membrane]: symbol species_157089. Derived from a Reactome EntityWithAccessionedSequence. This is a protein
- NOTCH1/Fringe-modified NOTCH1 [plasma membrane] [plasma membrane]: symbol species_1911555. Derived from a Reactome DefinedSet. This is a list of alternative entities, any of which can perform the given function
- DLL1:NOTCH1 [plasma membrane] [plasma membrane]: symbol species_1911557. Derived from a Reactome Complex. Here is Reactomes nested structure for this complex: (O00548, P46531). Reactome uses a nested structure for complexes, which cannot be fully represented in SBML Level 3 Version 1 core
- DTX:ITCH [cytosol] [cytosol]: symbol species_1604453. Derived from a Reactome Complex. Here is Reactomes nested structure for this complex: (Q96J02, Q86Y01). Reactome uses a nested structure for complexes, which cannot be fully represented in SBML Level 3 Version 1 core
- Ub-DTX:ITCH [cytosol] [cytosol]: symbol species_1911536. Derived from a Reactome Complex. Here is Reactomes nested structure for this complex: (Q96J02, P0CG48, P0CG47, P62987, P62979, Q86Y01). Reactome uses a nested structure for complexes, which cannot be fully represented in SBML Level 3 Version 1 core
- DLL4 [plasma membrane] [plasma membrane]: symbol species_158437. Derived from a Reactome EntityWithAccessionedSequence. This is a protein
- DLL4:NOTCH1 [plasma membrane] [plasma membrane]: symbol species_1911559. Derived from a Reactome Complex. Here is Reactomes nested structure for this complex: (Q9NR61, P46531). Reactome uses a nested structure for complexes, which cannot be fully represented in SBML Level 3 Version 1 core
- DLL/JAG [plasma membrane] [plasma membrane]: symbol species_157643. Derived from a Reactome DefinedSet. This is a list of alternative entities, any of which can perform the given function
- NOTCH1:DLL/JAG [plasma membrane] [plasma membrane]: symbol species_1980055. Derived from a Reactome Complex. Here is Reactomes nested structure for this complex: (P46531, Q9Y219, O00548, Q9NR61, P78504). Reactome uses a nested structure for complexes, which cannot be fully represented in SBML Level 3 Version 1 core
- MIB/NEURL [cytosol] [cytosol]: symbol species_1911464. Derived from a Reactome CandidateSet. A list of entities, one or more of which might perform the given function
- DLL/JAG:NOTCH1 [plasma membrane] [plasma membrane]: symbol species_157655. Derived from a Reactome DefinedSet. This is a list of alternative entities, any of which can perform the given function
- Ub-DLL/JAG:NOTCH1 [plasma membrane] [plasma membrane]: symbol species_1911537. Derived from a Reactome Complex. Here is Reactomes nested structure for this complex: (P46531, P78504, Q9Y219, O00548, Q9NR61, P0CG48, P0CG47, P62987, P62979). Reactome uses a nested structure for complexes, which cannot be fully represented in SBML Level 3 Version 1 core
- JAG1 [plasma membrane] [plasma membrane]: symbol species_157098. Derived from a Reactome EntityWithAccessionedSequence. This is a protein
- JAG1:NOTCH1 [plasma membrane] [plasma membrane]: symbol species_157008. Derived from a Reactome Complex. Here is Reactomes nested structure for this complex: (P46531, P78504). Reactome uses a nested structure for complexes, which cannot be fully represented in SBML Level 3 Version 1 core
- DNER [plasma membrane] [plasma membrane]: symbol species_1604557. Derived from a Reactome EntityWithAccessionedSequence. This is a protein
- NOTCH1:DTX [plasma membrane] [plasma membrane]: symbol species_1852570. Derived from a Reactome Complex. Here is Reactomes nested structure for this complex: (P46531, Q86Y01). Reactome uses a nested structure for complexes, which cannot be fully represented in SBML Level 3 Version 1 core
- DNER:NOTCH1:DTX [plasma membrane] [plasma membrane]: symbol species_1911551. Derived from a Reactome Complex. Here is Reactomes nested structure for this complex: (Q8NFT8, P46531, Q86Y01). Reactome uses a nested structure for complexes, which cannot be fully represented in SBML Level 3 Version 1 core
- CNTN1:NOTCH1:DTX [plasma membrane] [plasma membrane]: symbol species_373658. Derived from a Reactome Complex. Here is Reactomes nested structure for this complex: (Q12860, P46531, Q86Y01). Reactome uses a nested structure for complexes, which cannot be fully represented in SBML Level 3 Version 1 core
- NICD1:DTX [cytosol] [cytosol]: symbol species_1911468. Derived from a Reactome Complex. Here is Reactomes nested structure for this complex: (P46531, Q86Y01). Reactome uses a nested structure for complexes, which cannot be fully represented in SBML Level 3 Version 1 core
- gamma-secretase complex [plasma membrane] [plasma membrane]: symbol species_157343. Derived from a Reactome Complex. Here is Reactomes nested structure for this complex: (Q9NZ42, Q92542, P49810, P49768, Q96BI3, Q8WW43). Reactome uses a nested structure for complexes, which cannot be fully represented in SBML Level 3 Version 1 core
- JAG2 [plasma membrane] [plasma membrane]: symbol species_157120. Derived from a Reactome EntityWithAccessionedSequence. This is a protein
- JAG2:NOTCH1 [plasma membrane] [plasma membrane]: symbol species_157140. Derived from a Reactome Complex. Here is Reactomes nested structure for this complex: (P46531, Q9Y219). Reactome uses a nested structure for complexes, which cannot be fully represented in SBML Level 3 Version 1 core
- CNTN1 [plasma membrane] [plasma membrane]: symbol species_373622. Derived from a Reactome EntityWithAccessionedSequence. This is a protein
- NEXT1 [plasma membrane] [plasma membrane]: symbol species_157200. Derived from a Reactome EntityWithAccessionedSequence. This is a protein
- NICD1 [cytosol] [cytosol]: symbol species_157634. Derived from a Reactome EntityWithAccessionedSequence. This is a protein
- NOTCH1(1721-1753) [plasma membrane] [plasma membrane]: symbol species_157656. Derived from a Reactome EntityWithAccessionedSequence. This is a protein
- Ubiquitin ligase [cytosol] [cytosol]: symbol species_69593. Derived from a Reactome GenomeEncodedEntity. A peptide or polynucleotide whose sequence is unknown and thus cannot be linked to external sequence databases or used for orthology inference
- NOTCH1:DTX:ARRB [plasma membrane] [plasma membrane]: symbol species_1911487. Derived from a Reactome Complex. Here is Reactomes nested structure for this complex: (P46531, Q86Y01, P49407, P32121). Reactome uses a nested structure for complexes, which cannot be fully represented in SBML Level 3 Version 1 core
- Ub-NOTCH1:DTX:ARRB [plasma membrane] [plasma membrane]: symbol species_1911542. Derived from a Reactome Complex. Here is Reactomes nested structure for this complex: (P46531, Q86Y01, P49407, P32121, P0CG48, P0CG47, P62987, P62979). Reactome uses a nested structure for complexes, which cannot be fully represented in SBML Level 3 Version 1 core
- ARRB [cytosol] [cytosol]: symbol species_1911410. Derived from a Reactome DefinedSet. This is a list of alternative entities, any of which can perform the given function
- DTX [cytosol] [cytosol]: symbol species_1604454. Derived from a Reactome CandidateSet. A list of entities, one or more of which might perform the given function
- NICD1 [nucleoplasm] [nucleoplasm]: symbol species_157939. Derived from a Reactome EntityWithAccessionedSequence. This is a protein
- ADAM10/17:Zn2+ [plasma membrane] [plasma membrane]: symbol species_1852620. Derived from a Reactome Complex. Here is Reactomes nested structure for this complex: (29105, O14672). Reactome uses a nested structure for complexes, which cannot be fully represented in SBML Level 3 Version 1 core
- Ub-DLL/JAG:NOTCH1 fragment [plasma membrane] [plasma membrane]: symbol species_1911540. Derived from a Reactome Complex. Here is Reactomes nested structure for this complex: (Q9Y219, O00548, Q9NR61, P78504, P46531, P0CG48, P0CG47, P62987, P62979). Reactome uses a nested structure for complexes, which cannot be fully represented in SBML Level 3 Version 1 core
- HEY Genes [nucleoplasm] [nucleoplasm]: symbol species_4396360. Derived from a Reactome DefinedSet. This is a list of alternative entities, any of which can perform the given function
- HEY [nucleoplasm] [nucleoplasm]: symbol species_1911450. Derived from a Reactome DefinedSet. This is a list of alternative entities, any of which can perform the given function
- NOTCH1 Coactivator Complex:HEY Genes [nucleoplasm] [nucleoplasm]: symbol species_4396384. Derived from a Reactome Complex. Here is Reactomes nested structure for this complex: (P46531, Q06330, Q13573, Q8IZL2, Q92585, Q96JK9, Q09472, Q92831, Q92793, ENSG00000135547, ENSG00000164683, ENSG00000163909). Reactome uses a nested structure for complexes, which cannot be fully represented in SBML Level 3 Version 1 core
- NOTCH1 Coactivator Complex [nucleoplasm] [nucleoplasm]: symbol species_1604462. Derived from a Reactome Complex. Here is Reactomes nested structure for this complex: (P46531, Q06330, Q13573, Q8IZL2, Q92585, Q96JK9, Q09472, Q92831, Q92793). Reactome uses a nested structure for complexes, which cannot be fully represented in SBML Level 3 Version 1 core
- MYC gene [nucleoplasm] [nucleoplasm]: symbol species_2127254. Derived from a Reactome EntityWithAccessionedSequence. This is a protein
- MYC [nucleoplasm] [nucleoplasm]: symbol species_188379. Derived from a Reactome EntityWithAccessionedSequence. This is a protein
- NOTCH1 Coactivator Complex:MYC Gene [nucleoplasm] [nucleoplasm]: symbol species_4396374. Derived from a Reactome Complex. Here is Reactomes nested structure for this complex: (ENSG00000136997, P46531, Q06330, Q13573, Q8IZL2, Q92585, Q96JK9, Q09472, Q92831, Q92793). Reactome uses a nested structure for complexes, which cannot be fully represented in SBML Level 3 Version 1 core
- p-NICD1 [nucleoplasm] [nucleoplasm]: symbol species_1604444. Derived from a Reactome EntityWithAccessionedSequence. This is a protein
- FBXW7:SKP1:CUL1:RBX1 [nucleoplasm] [nucleoplasm]: symbol species_1604469. Derived from a Reactome Complex. Here is Reactomes nested structure for this complex: (P63208, Q969H0-1, P62877, Q13616). Reactome uses a nested structure for complexes, which cannot be fully represented in SBML Level 3 Version 1 core
- p-NICD1:FBXW7:SKP1:CUL1:RBX1 [nucleoplasm] [nucleoplasm]: symbol species_1604468. Derived from a Reactome Complex. Here is Reactomes nested structure for this complex: (P46531, P63208, Q969H0-1, P62877, Q13616). Reactome uses a nested structure for complexes, which cannot be fully represented in SBML Level 3 Version 1 core
- NOTCH1 Coactivator Complex:CDK8:CCNC [nucleoplasm] [nucleoplasm]: symbol species_1604463. Derived from a Reactome Complex. Here is Reactomes nested structure for this complex: (P46531, Q06330, Q13573, Q8IZL2, Q92585, Q96JK9, Q09472, Q92831, Q92793, P24863, P49336). Reactome uses a nested structure for complexes, which cannot be fully represented in SBML Level 3 Version 1 core
- ATP [nucleoplasm] [nucleoplasm]: symbol species_29358. Derived from a Reactome SimpleEntity. This is a small compound
- MAML [nucleoplasm] [nucleoplasm]: symbol species_212357. Derived from a Reactome CandidateSet. A list of entities, one or more of which might perform the given function
- EP300 [nucleoplasm] [nucleoplasm]: symbol species_381325. Derived from a Reactome EntityWithAccessionedSequence. This is a protein
- RBPJ:SNW1 [nucleoplasm] [nucleoplasm]: symbol species_1911412. Derived from a Reactome Complex. Here is Reactomes nested structure for this complex: (Q06330, Q13573). Reactome uses a nested structure for complexes, which cannot be fully represented in SBML Level 3 Version 1 core
- CDK8:CCNC [nucleoplasm] [nucleoplasm]: symbol species_1604465. Derived from a Reactome Complex. Here is Reactomes nested structure for this complex: (P24863, P49336). Reactome uses a nested structure for complexes, which cannot be fully represented in SBML Level 3 Version 1 core
- PCAF [nucleoplasm] [nucleoplasm]: symbol species_350078. Derived from a Reactome CandidateSet. A list of entities, one or more of which might perform the given function
- CREBBP [nucleoplasm] [nucleoplasm]: symbol species_193545. Derived from a Reactome EntityWithAccessionedSequence. This is a protein
- ADP [nucleoplasm] [nucleoplasm]: symbol species_113582. Derived from a Reactome SimpleEntity. This is a small compound
- TLE [nucleoplasm] [nucleoplasm]: symbol species_212370. Derived from a Reactome DefinedSet. This is a list of alternative entities, any of which can perform the given function
- HES1 [nucleoplasm] [nucleoplasm]: symbol species_210825. Derived from a Reactome EntityWithAccessionedSequence. This is a protein
- HES1:TLE [nucleoplasm] [nucleoplasm]: symbol species_1911448. Derived from a Reactome Complex. Here is Reactomes nested structure for this complex: (Q04725, Q04724, Q04726-3, Q04727, Q14469). Reactome uses a nested structure for complexes, which cannot be fully represented in SBML Level 3 Version 1 core
- RBPJ:NCOR corepressor complex [nucleoplasm] [nucleoplasm]: symbol species_350052. Derived from a Reactome Complex. Here is Reactomes nested structure for this complex: (O75376, Q9Y618, Q06330, O60907, Q9BZK7, O15379, Q9UKV0, Q9UQL6, Q8WUI4, Q13547, Q969S8, Q13573). Reactome uses a nested structure for complexes, which cannot be fully represented in SBML Level 3 Version 1 core
- NICD1:RBPJ:SNW1 [nucleoplasm] [nucleoplasm]: symbol species_1604460. Derived from a Reactome Complex. Here is Reactomes nested structure for this complex: (P46531, Q06330, Q13573). Reactome uses a nested structure for complexes, which cannot be fully represented in SBML Level 3 Version 1 core
- NCOR:HDAC:TBL1 [nucleoplasm] [nucleoplasm]: symbol species_1911465. Derived from a Reactome Complex. Here is Reactomes nested structure for this complex: (O75376, Q9Y618, O60907, Q9BZK7, O15379, Q9UKV0, Q9UQL6, Q8WUI4, Q13547, Q969S8). Reactome uses a nested structure for complexes, which cannot be fully represented in SBML Level 3 Version 1 core
- HES5 gene [nucleoplasm] [nucleoplasm]: symbol species_2197557. Derived from a Reactome EntityWithAccessionedSequence. This is a protein
- NOTCH1 Coactivator Complex:HES5 Gene [nucleoplasm] [nucleoplasm]: symbol species_4396377. Derived from a Reactome Complex. Here is Reactomes nested structure for this complex: (ENSG00000197921, P46531, Q06330, Q13573, Q8IZL2, Q92585, Q96JK9, Q09472, Q92831, Q92793). Reactome uses a nested structure for complexes, which cannot be fully represented in SBML Level 3 Version 1 core
- HES1 gene [nucleoplasm] [nucleoplasm]: symbol species_2197548. Derived from a Reactome EntityWithAccessionedSequence. This is a protein
- NOTCH1 Coactivator Complex:HES1 Gene [nucleoplasm] [nucleoplasm]: symbol species_4396364. Derived from a Reactome Complex. Here is Reactomes nested structure for this complex: (P46531, Q06330, Q13573, Q8IZL2, Q92585, Q96JK9, Q09472, Q92831, Q92793, ENSG00000114315). Reactome uses a nested structure for complexes, which cannot be fully represented in SBML Level 3 Version 1 core
- Ub [nucleoplasm] [nucleoplasm]: symbol species_68524. Derived from a Reactome DefinedSet. This is a list of alternative entities, any of which can perform the given function
- Ub-p-NICD1 [nucleoplasm] [nucleoplasm]: symbol species_1852621. Derived from a Reactome Complex. Here is Reactomes nested structure for this complex: (P46531, P0CG48, P0CG47, P62987, P62979). Reactome uses a nested structure for complexes, which cannot be fully represented in SBML Level 3 Version 1 core
- HIF1A [nucleoplasm] [nucleoplasm]: symbol species_1234135. Derived from a Reactome EntityWithAccessionedSequence. This is a protein
- NICD1:HIF1A [nucleoplasm] [nucleoplasm]: symbol species_1911469. Derived from a Reactome Complex. Here is Reactomes nested structure for this complex: (P46531, Q16665). Reactome uses a nested structure for complexes, which cannot be fully represented in SBML Level 3 Version 1 core
- HES5 [nucleoplasm] [nucleoplasm]: symbol species_1606739. Derived from a Reactome EntityWithAccessionedSequence. This is a protein
- NEXT4 [plasma membrane] [plasma membrane]: symbol species_157641. Derived from a Reactome EntityWithAccessionedSequence. This is a protein
- NOTCH4(1432-1466) [plasma membrane] [plasma membrane]: symbol species_157635. Derived from a Reactome EntityWithAccessionedSequence. This is a protein
- NICD4 [cytosol] [cytosol]: symbol species_157636. Derived from a Reactome EntityWithAccessionedSequence. This is a protein
- NOTCH4 [plasma membrane] [plasma membrane]: symbol species_157053. Derived from a Reactome Complex. Here is Reactomes nested structure for this complex: (Q99466). Reactome uses a nested structure for complexes, which cannot be fully represented in SBML Level 3 Version 1 core
- JAG1:NOTCH4 [plasma membrane] [plasma membrane]: symbol species_9604245. Derived from a Reactome Complex. Here is Reactomes nested structure for this complex: (P78504, Q99466). Reactome uses a nested structure for complexes, which cannot be fully represented in SBML Level 3 Version 1 core
- NICD4 [nucleoplasm] [nucleoplasm]: symbol species_157945. Derived from a Reactome EntityWithAccessionedSequence. This is a protein
- p-4S-NICD4:YWHAZ dimer [cytosol] [cytosol]: symbol species_9604390. Derived from a Reactome Complex. Here is Reactomes nested structure for this complex: (Q99466, 2xP63104). Reactome uses a nested structure for complexes, which cannot be fully represented in SBML Level 3 Version 1 core
- DLL4:NOTCH4 [plasma membrane] [plasma membrane]: symbol species_2105041. Derived from a Reactome Complex. Here is Reactomes nested structure for this complex: (Q9NR61, Q99466). Reactome uses a nested structure for complexes, which cannot be fully represented in SBML Level 3 Version 1 core
- ADAM10:Zn2+ [plasma membrane] [plasma membrane]: symbol species_157186. Derived from a Reactome Complex. Here is Reactomes nested structure for this complex: (29105, O14672). Reactome uses a nested structure for complexes, which cannot be fully represented in SBML Level 3 Version 1 core
- DLL4:NOTCH4,JAG1:NOTCH4 [plasma membrane] [plasma membrane]: symbol species_9604269. Derived from a Reactome DefinedSet. This is a list of alternative entities, any of which can perform the given function
- FLT4 gene [nucleoplasm] [nucleoplasm]: symbol species_9604466. Derived from a Reactome EntityWithAccessionedSequence. This is a protein
- NOTCH4 coactivator complex [nucleoplasm] [nucleoplasm]: symbol species_9013697. Derived from a Reactome Complex. Here is Reactomes nested structure for this complex: (Q06330, Q8IZL2, Q92585, Q96JK9, Q99466). Reactome uses a nested structure for complexes, which cannot be fully represented in SBML Level 3 Version 1 core
- NOTCH4 coactivator complex:FLT4 gene [nucleoplasm] [nucleoplasm]: symbol species_9604465. Derived from a Reactome Complex. Here is Reactomes nested structure for this complex: (ENSG00000037280, Q06330, Q8IZL2, Q92585, Q96JK9, Q99466). Reactome uses a nested structure for complexes, which cannot be fully represented in SBML Level 3 Version 1 core
- RBPJ [nucleoplasm] [nucleoplasm]: symbol species_3008668. Derived from a Reactome EntityWithAccessionedSequence. This is a protein
- HEY1 gene [nucleoplasm] [nucleoplasm]: symbol species_4396358. Derived from a Reactome EntityWithAccessionedSequence. This is a protein
- HEY1 [nucleoplasm] [nucleoplasm]: symbol species_1606744. Derived from a Reactome EntityWithAccessionedSequence. This is a protein
- p-S423,S425-SMAD3 [cytosol] [cytosol]: symbol species_171184. Derived from a Reactome EntityWithAccessionedSequence. This is a protein
- NICD4:p-S423,S425-SMAD3 [cytosol] [cytosol]: symbol species_9605420. Derived from a Reactome Complex. Here is Reactomes nested structure for this complex: (P84022, Q99466). Reactome uses a nested structure for complexes, which cannot be fully represented in SBML Level 3 Version 1 core
- FLT4 [plasma membrane] [plasma membrane]: symbol species_195359. Derived from a Reactome EntityWithAccessionedSequence. This is a protein
- ACTA2 gene [nucleoplasm] [nucleoplasm]: symbol species_8957900. Derived from a Reactome EntityWithAccessionedSequence. This is a protein
- ACTA2 [cytosol] [cytosol]: symbol species_445792. Derived from a Reactome EntityWithAccessionedSequence. This is a protein
- NOTCH1,NOTCH2,NOTCH4 coactivator complex [nucleoplasm] [nucleoplasm]: symbol species_9604665. Derived from a Reactome DefinedSet. This is a list of alternative entities, any of which can perform the given function
- HEY2 gene [nucleoplasm] [nucleoplasm]: symbol species_4396355. Derived from a Reactome EntityWithAccessionedSequence. This is a protein
- HEY2 [nucleoplasm] [nucleoplasm]: symbol species_1606745. Derived from a Reactome EntityWithAccessionedSequence. This is a protein
- 26S proteasome [nucleoplasm] [nucleoplasm]: symbol species_177750. Derived from a Reactome Complex. Here is Reactomes nested structure for this complex: (P25786, P35998, P49721, P28065, O00487, O43242, Q99436, P55036, P25789, O00231, Q9UNM6, O00233, Q06323, P25788, O75832, P60896, Q15008, P62333, P48556, P17980, P62195, P43686, P60900, P51665, Q92530, Q13200, P61289, P40306, Q99460, O14818, Q9UL46, P25787, P28074, P20618, Q16401, P49720, P28066, P28070, P28072, P28062, O00232, P62191). Reactome uses a nested structure for complexes, which cannot be fully represented in SBML Level 3 Version 1 core
- PolyUb-p-NICD4 [nucleoplasm] [nucleoplasm]: symbol species_9604624. Derived from a Reactome EntityWithAccessionedSequence. This is a protein
- p-4S-NICD4 [cytosol] [cytosol]: symbol species_9604329. Derived from a Reactome EntityWithAccessionedSequence. This is a protein
- YWHAZ dimer [cytosol] [cytosol]: symbol species_206751. Derived from a Reactome Complex. Here is Reactomes nested structure for this complex: (2xP63104). Reactome uses a nested structure for complexes, which cannot be fully represented in SBML Level 3 Version 1 core
- TACC3 [cytosol] [cytosol]: symbol species_2160956. Derived from a Reactome EntityWithAccessionedSequence. This is a protein
- NICD4:TACC3 [cytosol] [cytosol]: symbol species_9604678. Derived from a Reactome Complex. Here is Reactomes nested structure for this complex: (Q99466, Q9Y6A5). Reactome uses a nested structure for complexes, which cannot be fully represented in SBML Level 3 Version 1 core
- p-NICD4 [nucleoplasm] [nucleoplasm]: symbol species_9604611. Derived from a Reactome EntityWithAccessionedSequence. This is a protein
- p-T308,S473-AKT1 [cytosol] [cytosol]: symbol species_198356. Derived from a Reactome EntityWithAccessionedSequence. This is a protein
- ATP [cytosol] [cytosol]: symbol species_113592. Derived from a Reactome SimpleEntity. This is a small compound
- ADP [cytosol] [cytosol]: symbol species_29370. Derived from a Reactome SimpleEntity. This is a small compound
- Unknown protein kinase [nucleoplasm] [nucleoplasm]: symbol species_9604605. Derived from a Reactome GenomeEncodedEntity. A peptide or polynucleotide whose sequence is unknown and thus cannot be linked to external sequence databases or used for orthology inference